Organism: Homo sapiens
Source: UniProt location, location

Members (32):
1. ATG14, ATG9A, ATP13A2, ATP6AP2, CALCOCO2, ENTPD4, GABARAP, GABARAPL3, IRGM, JMY, LAMP2, MAP1LC3A, MAP1LC3B, MAP1LC3B2, MAP1LC3C, MCOLN3, RAB24, RAB2A, RAB2B, RAB30, RAB39B, RAB7A, RUBCNL, SH3GLB1, SNAP29, STING1, STX17, TECPR1, TM9SF1, TMEM150B, TMEM74, WDR81

Category: Autophagosome membrane